Automatic matches of the figure's words to Homo sapiens gene names (unchecked): DGAT2, SCD, MGAT2, MAG, DGAT1

Caption: The role of DGAT2 in the synthesis pathway of triacylglycerol. Triacylglycerol is (1) synthesized de novo by sequential addition of fatty acyl moieties to a glycerol 3-phosphate (the G3P pathway) or (2) formed through the re-esterification of partial glycerides that results from either the hidrolysis of pre-existing triacylglycerol or via the monoacylglycerol (MAG) pathway. De novo transformation of diacylglycerol to triacylglycerol is catalyzed by DGAT2 (1) but re-esterification of partial glycerides is done by either DGAT2 (2a) or DGAT1 (2b). However, while DGAT1 specifically incorporates pre-formed fatty acids, DGAT2, which is able to form protein complexes with MGAT2, FATP1 and SCD, can use both endogenous and pre-formed fatty acids as substrates. DGAT1 diacylglycerol O-acyltransferase 1, DGAT2 diacylglycerol O-acyltransferase 2, ELOVL fatty acid elongase, FATP1 fatty acid transport protein 1, MGAT2 monoacylglycerol acyltransferase 2, SCD stearoyl-CoA desaturase.
Paper: A sequence variant in the diacylglycerol O-acyltransferase 2 gene influences palmitoleic acid content in pig muscle. Emma Solé, et al. Sci Rep. 2021;11:14797. PMC8292425, F1
Pathway figure: Sequence variant in the diacylglycerol O-acyltransferase 2 gene influences palmitoleic acid content in pig muscle
